Lipoylprotein (cpd12005) in ModelSEED biochemistry

formula C8H14NORS2, charge 0, mass 78.0; SMILES *NC(=O)CCCCC1CCSS1

Synonyms: H-Protein-lipoyllysine

KEGG C02051; BiGG lpro

Formed in:
- NAD + Dihydrolipolprotein <=> NADH + H+ + Lipoylprotein (rxn06493, EC 1.8.1.4)
Consumed in:
- Glycine + H+ + Lipoylprotein <=> CO2 + S-Aminomethyldihydrolipoylprotein (rxn06377, EC 1.4.4.2)
- Lipoylprotein + L-glycine <=> CO2 + S-Aminomethyldihydrolipoylprotein (rxn11123)